FBLN2 (Homo sapiens): relations recorded in Comparative Toxicogenomics Database
This database curates links between chemicals and genes. Its gene-to-gene pairs are inferred by rule, often only because both genes are linked to the same chemical, so the cited papers may not show a direct effect.

FBLN2 has its expression controlled by NOG [PMID 27188386].
FBLN2 is affected by 4,4'-sulfonyldiphenol [PMID 31601247, 34186270]; 5-aza-2'-deoxycytidine [PMID 23300844]; Aflatoxin B2 alpha [PMID 30157460]; Arsenic [PMID 25304211, 32525701]; Bisphenol B [PMID 34186270]; N(alpha)-methyl-L-tryptophan [PMID 31054353]; Phosphorus [PMID 17715259]; Resveratrol [PMID 23557933]; acrylamide [PMID 28959563, 32763439]; aflatoxin B1 [PMID 27153756, 30157460]; aldehyde [PMID 25014914]; belinostat [PMID 27188386]; benzo[a]pyrene [PMID 27901495, 30157460]; benzo[e]pyrene [PMID 30157460]; bisphenol A [PMID 34186270]; bisphenol F [PMID 34186270]; butanal [PMID 26079696]; carbamazepine [PMID 25979313]; cisplatin [PMID 23300844]; dioxygen [PMID 24205000, 26516004]; dorsomorphin [PMID 27188386]; doxorubicin [PMID 30031762]; entinostat [PMID 26272509, 27188386]; iron dichloride [PMID 35984750]; methapyrilene [PMID 30157460].
FBLN2 is affected by nickel sulfate [PMID 22714537]; paricalcitol [PMID 17715259]; pentanal [PMID 26079696]; permethrin [PMID 37047231]; phenylmercury acetate [PMID 26272509, 27188386]; progesterone [PMID 17404688]; propanal [PMID 26079696]; quercetin [PMID 15309432]; silicon dioxide [PMID 25895662]; sunitinib [PMID 31533062]; thimerosal [PMID 27188386]; trichostatin A [PMID 24935251]; triclosan [PMID 30510588]; valproic acid [PMID 23179753, 25979313, 28001369].